Ethyl cinnamate (cpd03800) in ModelSEED biochemistry

formula C11H12O2, charge 0, mass 176.0; SMILES CCOC(=O)/C=C/c1ccccc1; InChIKey KBEBGUQPQBELIU-CMDGGOBGSA-N

Synonyms: 3-Phenylpropenoic acid ethyl

KEGG C06359

Formed in:
- Ethanol + trans-Cinnamoyl beta-D-glucoside <=> D-Glucose + Ethyl cinnamate (rxn06684, EC 2.3.1.152)
- Ethanol + trans-Cinnamoyl beta-D-glucoside <=> beta-D-Glucose + Ethyl cinnamate (rxn15462, EC 2.3.1.152)
- Ethanol + trans-Cinnamoyl beta-D-glucoside <=> Ethyl cinnamate + alpha-D-Glucose (rxn15463, EC 2.3.1.152)